Pathway figure: Multiple Mechanisms of H₂S in Regulating Placental Angiogenesis
Paper: Hydrogen sulfide in placental development and pregnancy disorders: mechanisms, therapeutic potential, and translational challenges. Lijia Du, et al. Reprod Biol Endocrinol. 2025;23(NA). PMC12486883, F3
Text mining of the figure suggests these Homo sapiens genes: PIGF, AKT1, NOS3, MAPK3

Caption: Multiple Mechanisms of H₂S in Regulating Placental Angiogenesis. H₂S modulates placental vascular function and trophoblast invasion through multiple pathways, facilitating adaptive adjustments in placental blood flow. In early pregnancy, CBS-mediated H₂S production increases, which downregulates sFlt-1 and sEng expression, thereby enhancing PlGF levels and promoting trophoblast invasion, facilitating placental implantation and early development. In late pregnancy, H₂S regulates VEGF release by inhibiting miR-200c targeting VEGF mRNA and suppressing miR-20a and miR-20b targeting VEGF protein. This process enhances VEGF release, promotes placental vascular dilation, and optimizes placental blood flow supply. Overexpression of miR-21 inhibits CSE and SP1 transcription factors, reducing placental H₂S production. Additionally, miR-21 promotes the proliferation of VSMCs while inhibiting their differentiation, thereby affecting placental vascular function. H₂S primarily enhances NOS3 phosphorylation through the AKT1-NOS3 signaling pathway, which promotes NO production, leading to vasodilation and improved blood perfusion. The PI3K-specific inhibitor Wortmannin blocks NOS3 phosphorylation, whereas the MAPK3/1-specific inhibitor U0126 does not affect NOS3 activity. Moreover, H₂S activates the MAPK3/1 signaling pathway, enhancing placental endothelial cell proliferation and migration, further promoting placental angiogenesis. The H₂S donor NaHS significantly enhances these effects. Notes: sFlt-1: Soluble fms-like tyrosine kinase-1; sEng: Soluble endoglin; PlGF: Placental growth factor; VEGF: Vascular Endothelial Growth Factor; PE: Preeclampsia; SP1: Specificity Protein 1; NO: Nitric Oxide; miR-21: miRNA-21; VSMCs: Vascular Smooth Muscle Cells; AKT1: AKT Serine/Threonine Kinase 1; NOS3: Nitric Oxide Synthase 3; MAPK3/1: Mitogen-Activated Protein Kinase 3/1
